# ARK2C
Organism: Homo sapiens

Complexes listed under this subunit:
1. ARK2C x2 [PDB; PDB:7r70, PDB:5d0i]